MNXR206846: reaction in the MetaNetX namespace

Reaction: adenosine (MNXM1105760) + L-selenohomocysteine (MNXM733066) = Se-Adenosyl-L-selenohomocysteine (MNXM730741) + H2O (WATER)
Mass and charge balanced.
Compounds:
- adenosine (MNXM1105760; chebi:16335), C10H13N5O4, charge 0, SMILES NC1=NC=NC2=C1N=CN2[C@@H]1O[C@H](CO)[C@@H](O)[C@H]1O
- L-selenohomocysteine (MNXM733066; chebi:84850), C4H9NO2Se, charge 0, SMILES [NH3+][C@@H](CC[SeH])C(=O)[O-]
- Se-Adenosyl-L-selenohomocysteine (MNXM730741; sabiorkM:8066), C14H20N6O5Se, charge 0, SMILES NC1=C2N=CN([C@H]3O[C@H](C[Se]CCC(N)C(=O)O)[C@@H](O)[C@H]3O)C2=NC=N1
- H2O (WATER; mnx:WATER), H2O, charge 0, SMILES [H]O[H]

The same reaction in each source database:
- VMH SEAHCYSHYD: Water + Se-Adenosylselenohomocysteine => Adenosine + Selenohomocysteine
